Ripk2 (MGI:MGI:1891456)
GO-CAM causal activity model. Organism: Mus musculus.

Annotated activities:
- Ripk2 has CARD domain binding [GO_REF:0000008]
- Ripk2 acts causally upstream of or within defense response to Gram-positive bacterium [PMID 18261938]
- Ripk2 acts causally upstream of or within positive regulation of JNK cascade [PMID 11894098]
- Ripk2 acts causally upstream of or within nucleotide-binding oligomerization domain containing 2 signaling pathway (occurs in macrophage) [PMID 11894098]
- Ripk2 acts causally upstream of or within response to interleukin-18 [PMID 11894097]
- Ripk2 acts causally upstream of or within toll-like receptor 4 signaling pathway (occurs in macrophage) [PMID 11894098]
- Ripk2 acts causally upstream of or within positive regulation of T-helper 1 cell differentiation [PMID 11894097]
- Ripk2 acts causally upstream of or within positive regulation of type II interferon production [PMID 11894097, PMID 11894098]
- Ripk2 acts causally upstream of or within positive regulation of cytokine-mediated signaling pathway [PMID 11894097]
- Ripk2 acts causally upstream of or within positive regulation of xenophagy (occurs in macrophage) [PMID 22033934]
- Ripk2 acts causally upstream of or within positive regulation of stress-activated MAPK cascade [PMID 11894097]
- Ripk2 acts causally upstream of or within cellular response to peptidoglycan (occurs in macrophage) [PMID 11894098]
- Ripk2 acts causally upstream of or within T cell receptor signaling pathway (occurs in T cell) [PMID 11894098]
- Ripk2 acts causally upstream of or within toll-like receptor 2 signaling pathway [GO_REF:0000008]
- Ripk2 acts in positive regulation of canonical NF-kappaB signal transduction [GO_REF:0000008, PMID 11894097, PMID 11894098, PMID 18261938, PMID 22033934]
- Ripk2 acts causally upstream of or within positive regulation of interleukin-2 production [PMID 11894098]
- Ripk2 acts causally upstream of or within positive regulation of immature T cell proliferation [PMID 11894098]
- Ripk2 acts causally upstream of or within response to interleukin-1 [PMID 11894098]
- Ripk2 acts causally upstream of or within cellular response to lipoteichoic acid (occurs in macrophage) [PMID 11894098]
- Ripk2 acts causally upstream of or within cellular response to lipopolysaccharide (occurs in macrophage) [PMID 11894097]
- Ripk2 acts causally upstream of or within positive regulation of ERK1 and ERK2 cascade [PMID 11894098]
- Ripk2 acts causally upstream of or within positive regulation of apoptotic process [PMID 14663141]
- Ripk2 acts causally upstream of or within lipopolysaccharide-mediated signaling pathway (occurs in macrophage) [PMID 11894098]
- Ripk2 acts causally upstream of or within response to interleukin-12 [PMID 11894097]
- Ripk2 acts causally upstream of or within positive regulation of interleukin-6 production [PMID 11894098]
- Ripk2 acts causally upstream of or within not obsolete regulation of cysteine-type endopeptidase activity [PMID 15190255]
- Ripk2 acts causally upstream of or within positive regulation of canonical NF-kappaB signal transduction [PMID 14638696]
- Ripk2 acts causally upstream of or within positive regulation of alpha-beta T cell proliferation [PMID 11894097]
- Ripk2 acts causally upstream of or within nucleotide-binding oligomerization domain containing 1 signaling pathway (occurs in macrophage) [PMID 11894098]
- Ripk2 acts causally upstream of or within positive regulation of chemokine production [PMID 11894098]
- Ripk2 acts causally upstream of or within positive regulation of T-helper 1 type immune response [PMID 11894097]
- Ripk2 acts causally upstream of or within positive regulation of tumor necrosis factor production [PMID 18261938]
- Ripk2 acts causally upstream of or within response to exogenous dsRNA (occurs in fibroblast) [PMID 11894098]
- Ripk2 acts causally upstream of or within T cell proliferation [PMID 14638696]